Pathway: fatty acid beta-oxidation
Organism: Shewanella baltica (strain OS223)

Class: Lipid metabolism

Member: Fatty acid oxidation complex subunit alpha, gene fadB (Sbal223_0020), UniProt B8E3R3, EC 4.2.1.17, 5.1.2.3, 5.3.3.8, 1.1.1.35
  a (3S)-3-hydroxyacyl-CoA + NAD(+) = a 3-oxoacyl-CoA + NADH + H(+) [RHEA:22432]
  a (3S)-3-hydroxyacyl-CoA = a (2E)-enoyl-CoA + H2O [RHEA:16105]
  a 4-saturated-(3S)-3-hydroxyacyl-CoA = a (3E)-enoyl-CoA + H2O [RHEA:20724]
  (3S)-3-hydroxybutanoyl-CoA = (3R)-3-hydroxybutanoyl-CoA [RHEA:21760]
  a (3Z)-enoyl-CoA = a 4-saturated (2E)-enoyl-CoA [RHEA:45900]
  a (3E)-enoyl-CoA = a 4-saturated (2E)-enoyl-CoA [RHEA:45228]
  Function: Involved in the aerobic and anaerobic degradation of long-chain fatty acids via beta-oxidation cycle. Catalyzes the formation of 3-oxoacyl-CoA from enoyl-CoA via L-3-hydroxyacyl-CoA. It can also use D-3-hydroxyacyl-CoA and cis-3-enoyl-CoA as substrate.
  Evidence for the pathway: by sequence model
Member: 3-ketoacyl-CoA thiolase, gene fadI (Sbal223_1597), UniProt B8EE97, EC 2.3.1.16
  an acyl-CoA + acetyl-CoA = a 3-oxoacyl-CoA + CoA [RHEA:21564]
  Location: Cytoplasm
  Function: Catalyzes the final step of fatty acid oxidation in which acetyl-CoA is released and the CoA ester of a fatty acid two carbons shorter is formed.
  Evidence for the pathway: by sequence model
